MNXR175666: protein-L-lysine:oxygen 6-oxidoreductase (deaminating)

Reaction: H(+) + NH4(+) + (S)-2-amino-6-oxohexanoate residue + H2O2 = Protein-L-lysine + O2 + H2O
Mass and charge balanced.
Compounds:
- H(+) (MNXM1; mnx:PROTON), H, charge 1, SMILES [H+]
- NH4(+) (MNXM729302; chebi:28938), H4N, charge 1, SMILES [H][N+]([H])([H])[H]
- (S)-2-amino-6-oxohexanoate residue (MNXM730445; chebi:131803), C6H9NO2*2, charge 0, SMILES [*]N[C@@H](CCCC=O)C([*])=O
- H2O2 (MNXM732620; chebi:16240), H2O2, charge 0, SMILES [H]OO[H]
- Protein-L-lysine (MNXM680858; seedM:cpd27940), C6H14N2O*2, charge 2, SMILES [*][NH2+][C@@H](CCCC[NH3+])C([*])=O
- O2 (MNXM735438; chebi:15379), O2, charge 0, SMILES O=O
- H2O (WATER; mnx:WATER), H2O, charge 0, SMILES [H]O[H]
EC numbers: 1.4.3.13 (protein-lysine 6-oxidase)

The same reaction in each source database:
- ModelSEED rxn20622 (protein-L-lysine:oxygen 6-oxidoreductase (deaminating); PROTEIN-LYSINE-6-OXIDASE-RXN.c; lysyl oxidase; protein-lysine 6-oxidase): H2O + O2 + Protein-L-lysine = NH3 + H2O2 + CPD-8649
- ModelSEED rxn44870: H2O + O2 + Protein-L-lysine = H2O2 + NH4+ + CPD-8649
